# L-Selenocysteine
KEGG compound C05688

Properties
Formula: C3H7NO2Se
Exact mass: 168.9642
Mol weight: 168.06

Reactions
L-Selenocysteine + Reduced acceptor <=> Hydrogen selenide + L-Alanine + Acceptor (R03599, EC 4.4.1.16)
O-Acetyl-L-serine + Hydrogen selenide <=> L-Selenocysteine + Acetate (R03601, EC 2.5.1.47)
L-Selenocystathionine + H2O <=> L-Selenocysteine + Ammonia + 2-Oxobutanoate (R04930, EC 4.4.1.1)
L-Selenocysteine + S-Adenosyl-L-methionine <=> Se-Methyl-L-selenocysteine + S-Adenosyl-L-homocysteine (R04931, EC 2.1.1.9)
2 L-Selenocysteine <=> Selenocystine (R04932)
L-Selenocysteine <=> Selenocysteine seleninic acid (R04933)
L-Selenocysteine <=> Se-Propenylselenocysteine Se-oxide (R04934)
O-Phosphorylhomoserine + L-Selenocysteine <=> L-Selenocystathionine + Orthophosphate (R04944, EC 2.5.1.48)
O-Acetyl-L-homoserine + L-Selenocysteine <=> L-Selenocystathionine + Acetate (R04945, EC 2.5.1.48)
O-Succinyl-L-homoserine + L-Selenocysteine <=> L-Selenocystathionine + Succinate (R04946, EC 2.5.1.48)
S-Methyl-L-methionine + L-Selenocysteine <=> L-Methionine + Se-Methyl-L-selenocysteine (R10430, EC 2.1.1.280)

Pathways
Selenocompound metabolism (map00450)
Metabolic pathways (map01100)

Classification
Compounds with biological roles > Peptides > Amino acids > Other amino acids

Cross-references
CAS: 10236-58-5
PubChem: 7995
ChEBI: 16633 26632
PDB-CCD: SEC[PDBj]
J-GLOBAL: J401.997K
